HLA-DMA: innate immunity interactions
Curated in InnateDB. Organism: Homo sapiens.

Complex of 4 interactors (physical association). surface plasmon resonance, PMID 21131964